3-methyladenine (part 2 of 4)
Homo sapiens, Comparative Toxicogenomics Database, MeSH C025946

- 3-methyladenine inhibits the reaction [Doxorubicin results in decreased expression of LAMP2 protein] (PMID 31226464)
- 3-methyladenine inhibits the reaction [[Cadmium Chloride results in increased abundance of Cadmium] which results in increased expression of LDHA protein] (PMID 34481905, 36336208)
- 3-methyladenine inhibits the reaction [Potassium Dichromate results in increased expression of LDHA protein] (PMID 32569804)
- 4,6-dimorpholino-N-(4-nitrophenyl)-1,3,5-triazin-2-amine inhibits the reaction [3-methyladenine results in decreased expression of LDHA protein] (PMID 36336208)
- 3-methyladenine inhibits the reaction [LGALS1 protein results in decreased expression of SQSTM1 protein] (PMID 30365942)
- 3-methyladenine inhibits the reaction [LGALS1 protein results in decreased susceptibility to Cisplatin] (PMID 30365942)
- 3-methyladenine inhibits the reaction [LGALS1 protein results in increased expression of MAP1LC3B protein modified form] (PMID 30365942)
- 3-methyladenine inhibits the reaction [LRRK2 gene mutant form results in increased susceptibility to 1-Methyl-4-phenylpyridinium] (PMID 25017139)
- 3-methyladenine inhibits the reaction [alisol A 24-acetate results in increased expression of MAP1LC3A protein] (PMID 28408883)
- 3-methyladenine inhibits the reaction [alisol B 23-acetate results in increased expression of MAP1LC3A protein] (PMID 28408883)
- 3-methyladenine affects the reaction [Alpha-Amanitin affects the lipidation of MAP1LC3B protein] (PMID 37329965)
- [3-methyladenine co-treated with TNF protein] results in decreased expression of MAP1LC3B protein alternative form (PMID 24145604)
- 3-methyladenine inhibits the reaction [2,4,4'-trichlorobiphenyl results in increased cleavage of MAP1LC3B protein] (PMID 29518472)
- 3-methyladenine inhibits the reaction [2,5,2',5'-tetrachlorobiphenyl results in increased cleavage of MAP1LC3B protein] (PMID 29518472)
- 3-methyladenine inhibits the reaction [ABBV-744 results in increased expression of and results in increased lipidation of MAP1LC3B protein] (PMID 37769529)
- 3-methyladenine inhibits the reaction [[alpha-Chlorohydrin co-treated with Diosgenin] results in increased lipidation of MAP1LC3B protein] (PMID 35149085)
- 3-methyladenine inhibits the reaction [Arsenic Trioxide results in increased cleavage of MAP1LC3B protein] (PMID 30677399)
- 3-methyladenine inhibits the reaction [Artesunate results in increased lipidation of MAP1LC3B protein] (PMID 33002460)
- 3-methyladenine inhibits the reaction [beta-ionone results in increased expression of and results in increased lipidation of MAP1LC3B protein] (PMID 36843289)
- 3-methyladenine inhibits the reaction [bisphenol A results in increased lipidation of and results in increased localization of MAP1LC3B protein] (PMID 38103660)
- 3-methyladenine inhibits the reaction [bisphenol A results in increased lipidation of MAP1LC3B protein] (PMID 38326183)
- 3-methyladenine inhibits the reaction [Cadmium Chloride results in increased expression of MAP1LC3B protein modified form] (PMID 25639782)
- 3-methyladenine inhibits the reaction [Caffeine results in increased cleavage of MAP1LC3B protein] (PMID 30555576)
- 3-methyladenine inhibits the reaction [Curcumin results in increased lipidation of MAP1LC3B protein] (PMID 34634291)
- 3-methyladenine inhibits the reaction [dimethyl alpha-ketoglutarate results in increased lipidation of MAP1LC3B protein] (PMID 36111830)
- 3-methyladenine inhibits the reaction [di-n-propyldithiocarbamate results in increased expression of and results in increased lipidation of MAP1LC3B protein] (PMID 32687844)
- 3-methyladenine inhibits the reaction [E platinum results in increased expression of MAP1LC3B protein] (PMID 22322152)
- 3-methyladenine inhibits the reaction [E platinum results in increased metabolism of MAP1LC3B protein] (PMID 22322152)
- 3-methyladenine inhibits the reaction [flavokawain B results in increased expression of MAP1LC3B protein modified form] (PMID 30025493)
- 3-methyladenine inhibits the reaction [Hydrogen Peroxide results in increased expression of MAP1LC3B mRNA] (PMID 32043704)
- 3-methyladenine inhibits the reaction [Hydrogen Peroxide results in increased expression of MAP1LC3B protein] (PMID 32043704)
- 3-methyladenine inhibits the reaction [Ivermectin results in increased expression of and results in increased lipidation of MAP1LC3B protein] (PMID 34904774)
- 3-methyladenine inhibits the reaction [ovatodiolide results in increased lipidation of MAP1LC3B protein] (PMID 38000454)
- 3-methyladenine inhibits the reaction [Particulate Matter results in increased expression of MAP1LC3B protein] (PMID 28867211)
- 3-methyladenine inhibits the reaction [Quercetin results in increased cleavage of MAP1LC3B protein] (PMID 28251795)
- 3-methyladenine inhibits the reaction [SC-66 compound results in increased lipidation of MAP1LC3B protein] (PMID 37741534)
- 3-methyladenine inhibits the reaction [sepantronium results in increased lipidation of MAP1LC3B protein] (PMID 31837377)
- 3-methyladenine inhibits the reaction [Sevoflurane results in increased lipidation of MAP1LC3B protein] (PMID 35472370)
- 3-methyladenine inhibits the reaction [sodium arsenite results in increased lipidation of MAP1LC3B protein] (PMID 38734222)
- 3-methyladenine inhibits the reaction [[TNF protein co-treated with Resveratrol] results in increased expression of MAP1LC3B protein alternative form] (PMID 24145604)
- 3-methyladenine inhibits the reaction [Vorinostat results in increased expression of MAP1LC3B protein modified form] (PMID 20962572)
- 3-methyladenine results in increased expression of and results in increased lipidation of MAP1LC3B protein (PMID 37741534)
- [bisphenol A co-treated with 3-methyladenine] results in increased lipidation of MAP1LC3B protein (PMID 34281243)
- Cadmium Chloride promotes the reaction [3-methyladenine results in increased expression of MAP1LC3B protein modified form] (PMID 34580807)
- 3-methyladenine inhibits the reaction [MAP3K5 protein results in decreased phosphorylation of MTOR protein] (PMID 20929985)
- 3-methyladenine inhibits the reaction [Iron Compounds results in increased expression of MAPK1 protein modified form] (PMID 28483490)
- Cadmium Chloride promotes the reaction [3-methyladenine results in increased phosphorylation of MAPK1 protein] (PMID 34580807)
- U 0126 inhibits the reaction [3-methyladenine results in increased phosphorylation of MAPK1 protein] (PMID 34580807)
- U 0126 inhibits the reaction [Cadmium Chloride promotes the reaction [3-methyladenine results in increased phosphorylation of MAPK1 protein]] (PMID 34580807)
- 3-methyladenine inhibits the reaction [Iron Compounds results in increased expression of MAPK3 protein modified form] (PMID 28483490)
- Cadmium Chloride promotes the reaction [3-methyladenine results in increased phosphorylation of MAPK3 protein] (PMID 34580807)
- U 0126 inhibits the reaction [3-methyladenine results in increased phosphorylation of MAPK3 protein] (PMID 34580807)
- U 0126 inhibits the reaction [Cadmium Chloride promotes the reaction [3-methyladenine results in increased phosphorylation of MAPK3 protein]] (PMID 34580807)
- 3-methyladenine inhibits the reaction [sepantronium results in decreased expression of MCL1 protein] (PMID 31837377)
- 3-methyladenine promotes the reaction [usnic acid results in decreased expression of MCL1 protein] (PMID 25078063)
- 3-methyladenine inhibits the reaction [Lactic Acid promotes the reaction [[Cadmium Chloride results in increased abundance of Cadmium] which results in increased expression of MMP2 protein]] (PMID 36336208)
- 3-methyladenine inhibits the reaction [Hydrogen Peroxide results in decreased expression of MMP9 protein] (PMID 32043704)
- 3-methyladenine inhibits the reaction [Lactic Acid promotes the reaction [[Cadmium Chloride results in increased abundance of Cadmium] which results in increased expression of MMP9 protein]] (PMID 36336208)
- 3-methyladenine inhibits the reaction [Resveratrol inhibits the reaction [TNF protein results in increased expression of MMP9 protein]] (PMID 24145604)
- MPG protein results in increased metabolism of 3-methyladenine (PMID 10626224)
- 3-methyladenine inhibits the reaction [2,4,4'-trichlorobiphenyl results in increased expression of MTOR protein] (PMID 29518472)
- 3-methyladenine inhibits the reaction [2,5,2',5'-tetrachlorobiphenyl results in increased expression of MTOR protein] (PMID 29518472)
- 3-methyladenine inhibits the reaction [[Cadmium Chloride results in increased abundance of Cadmium] which results in increased expression of MTOR protein] (PMID 36336208)
- 3-methyladenine inhibits the reaction [Cisplatin results in decreased phosphorylation of MTOR protein] (PMID 37700640)
- 3-methyladenine inhibits the reaction [dimethyl alpha-ketoglutarate results in decreased phosphorylation of MTOR protein] (PMID 36111830)
- 3-methyladenine inhibits the reaction [Diosgenin promotes the reaction [alpha-Chlorohydrin results in decreased phosphorylation of MTOR protein]] (PMID 35149085)
- 3-methyladenine inhibits the reaction [Hydrogen Peroxide results in decreased phosphorylation of MTOR protein] (PMID 32043704)
- 3-methyladenine results in decreased expression of and results in decreased phosphorylation of MTOR protein (PMID 37329965)
- 4,6-dimorpholino-N-(4-nitrophenyl)-1,3,5-triazin-2-amine inhibits the reaction [3-methyladenine results in decreased expression of MTOR protein] (PMID 36336208)
- 3-methyladenine inhibits the reaction [di-n-propyldithiocarbamate results in increased expression of NCOA4 protein] (PMID 32687844)
- 3-methyladenine inhibits the reaction [[Polystyrenes results in increased abundance of Microplastics] which results in increased expression of NCOA4 protein] (PMID 39532264)
- [Taurine co-treated with 3-methyladenine] inhibits the reaction [1-nitropyrene results in decreased expression of NDUFA1 mRNA] (PMID 29078374)
- 3-methyladenine inhibits the reaction [1-nitropyrene results in decreased expression of NDUFA2 mRNA] (PMID 29078374)
- Taurine promotes the reaction [3-methyladenine inhibits the reaction [1-nitropyrene results in decreased expression of NDUFA2 mRNA]] (PMID 29078374)
- [3-methyladenine co-treated with Taurine] inhibits the reaction [1-nitropyrene results in decreased expression of NDUFC2 mRNA] (PMID 29078374)
- 3-methyladenine inhibits the reaction [Chlorpyrifos results in decreased expression of NDUFS3 protein] (PMID 26070385)
- [3-methyladenine co-treated with Taurine] inhibits the reaction [1-nitropyrene results in decreased expression of NDUFS4 mRNA] (PMID 29078374)
- 3-methyladenine inhibits the reaction [tri-o-cresyl phosphate results in decreased expression of NEFH protein] (PMID 23743148)
- 3-methyladenine inhibits the reaction [tri-o-cresyl phosphate results in decreased expression of NEFL protein] (PMID 23743148)
- 3-methyladenine inhibits the reaction [ginsenoside Rg3 inhibits the reaction [Cisplatin results in increased expression of NLRP3 protein]] (PMID 34423507)
- 3-methyladenine inhibits the reaction [Patulin results in increased expression of NLRP3 protein] (PMID 33217525)
- 3-methyladenine promotes the reaction [[Acrolein co-treated with Lipopolysaccharides] results in increased expression of NLRP3 protein] (PMID 30205151)
- 3-methyladenine promotes the reaction [Acrolein results in increased expression of NLRP3 protein] (PMID 34238121)
- [3-methyladenine co-treated with Amiodarone] results in increased cleavage of PARP1 protein (PMID 23912912)
- [3-methyladenine co-treated with fosbretabulin] results in increased cleavage of PARP1 protein (PMID 24321340)
- 3-methyladenine inhibits the reaction [3,7-dioxolanosta-8,24-dien-26-oic acid results in increased cleavage of PARP1 protein] (PMID 31874162)
- 3-methyladenine inhibits the reaction [Artesunate results in increased cleavage of PARP1 protein] (PMID 33002460)
- 3-methyladenine inhibits the reaction [beta-ionone results in increased cleavage of PARP1 protein] (PMID 36843289)
- 3-methyladenine inhibits the reaction [divinyl sulfone analog results in increased cleavage of PARP1 protein] (PMID 24875536)
- 3-methyladenine inhibits the reaction [Fingolimod Hydrochloride results in increased cleavage of PARP1 protein] (PMID 25939952)
- 3-methyladenine inhibits the reaction [Morpholines analog results in increased cleavage of PARP1 protein] (PMID 24875536)
- 3-methyladenine inhibits the reaction [Oligopeptides analog results in increased cleavage of PARP1 protein] (PMID 24875536)
- 3-methyladenine inhibits the reaction [ovatodiolide results in increased cleavage of PARP1 protein] (PMID 38000454)
- 3-methyladenine inhibits the reaction [polyphyllin I results in increased expression of PARP1 protein modified form] (PMID 31421117)
- 3-methyladenine inhibits the reaction [Resveratrol inhibits the reaction [Rotenone results in increased cleavage of PARP1 protein]] (PMID 21778691)
- 3-methyladenine promotes the reaction [BO-1012 results in increased cleavage of PARP1 protein] (PMID 24823293)
- 3-methyladenine promotes the reaction [embelin results in increased cleavage of PARP1 protein] (PMID 28722333)
- 3-methyladenine promotes the reaction [Flavanones results in increased cleavage of PARP1 protein] (PMID 21616090)
- 3-methyladenine promotes the reaction [Fluorouracil results in increased cleavage of and results in increased activity of PARP1 protein] (PMID 19116755)
- 3-methyladenine promotes the reaction [fosbretabulin results in increased cleavage of PARP1 protein] (PMID 24321340)
- 3-methyladenine promotes the reaction [SC-66 compound results in increased cleavage of PARP1 protein] (PMID 37741534)
- 3-methyladenine promotes the reaction [Silybin results in increased cleavage of PARP1 protein] (PMID 34053323)
- [Chloroquine co-treated with 3-methyladenine] results in increased cleavage of PARP1 protein (PMID 30025493)
- [flavokawain B co-treated with 3-methyladenine] results in increased cleavage of PARP1 protein (PMID 30025493)
- 3-methyladenine inhibits the reaction [gossypetin promotes the reaction [malondialdehyde-low density lipoprotein, human results in increased expression of PIK3C3 protein]] (PMID 25622137)
- 3-methyladenine inhibits the reaction [malondialdehyde-low density lipoprotein, human results in increased expression of PIK3C3 protein] (PMID 25622137)
- [3-methyladenine results in decreased activity of PIK3C3 protein] which results in decreased susceptibility to Hydrogen Peroxide (PMID 21742779)
- 3-methyladenine inhibits the reaction [Hydrogen Peroxide results in decreased phosphorylation of PIK3R1 protein] (PMID 32043704)
- 3-methyladenine inhibits the reaction [[Cadmium Chloride results in increased abundance of Cadmium] which results in increased expression of PKM protein] (PMID 34481905, 36336208)
- 3-methyladenine inhibits the reaction [Potassium Dichromate results in increased expression of PKM protein] (PMID 32569804)
- 3-methyladenine inhibits the reaction [4-amino-2-trifluoromethyl-phenyl retinate results in increased degradation of [PML protein mutant form binds to RARA protein mutant form]] (PMID 28130038)
- 3-methyladenine inhibits the reaction [Arsenic Trioxide results in increased expression of PPARA protein] (PMID 30677399)
- 3-methyladenine inhibits the reaction [Nanotubes, Carbon results in decreased expression of PPARGC1A protein] (PMID 39033796)
- 3-methyladenine inhibits the reaction [Resveratrol inhibits the reaction [TNF protein results in increased expression of PTGS2 protein]] (PMID 24145604)
- 3-methyladenine inhibits the reaction [ginsenoside Rg3 inhibits the reaction [Cisplatin results in increased expression of PYCARD protein]] (PMID 34423507)
- 3-methyladenine inhibits the reaction [Particulate Matter results in increased expression of RELA protein] (PMID 28867211)
- 3-methyladenine inhibits the reaction [Particulate Matter results in increased expression of RELA protein modified form] (PMID 28867211)
- 3-methyladenine inhibits the reaction [[Diosgenin co-treated with alpha-Chlorohydrin] results in decreased phosphorylation of RPS6KB1 protein] (PMID 35149085)
- 3-methyladenine inhibits the reaction [[Cadmium Chloride results in increased abundance of Cadmium] which results in increased expression of SLC16A1 protein] (PMID 36336208)
- 3-methyladenine inhibits the reaction [[Cadmium Chloride results in increased abundance of Cadmium] which results in increased expression of SLC2A1 protein] (PMID 34481905, 36336208)
- 3-methyladenine inhibits the reaction [Potassium Dichromate results in increased expression of SLC2A1 protein] (PMID 32569804)
- 3-methyladenine promotes the reaction [Silybin results in decreased expression of SLC2A1 protein] (PMID 34053323)
- 4,6-dimorpholino-N-(4-nitrophenyl)-1,3,5-triazin-2-amine inhibits the reaction [3-methyladenine results in decreased expression of SLC2A1 protein] (PMID 36336208)
- 3-methyladenine promotes the reaction [Silybin results in decreased expression of SLC2A4 protein] (PMID 34053323)
- 3-methyladenine inhibits the reaction [Nanotubes, Carbon results in decreased expression of SLC7A11 protein] (PMID 39033796)
- 3-methyladenine inhibits the reaction [Rotenone results in decreased expression of SNCA mRNA] (PMID 27133439)
- 3-methyladenine inhibits the reaction [Rotenone results in decreased expression of SNCA protein] (PMID 27133439)
- 3-methyladenine affects the reaction [ginsenoside Rg3 affects the reaction [Cisplatin affects the expression of SQSTM1 protein]] (PMID 34423507)
- [3-methyladenine co-treated with bisphenol A] results in increased expression of SQSTM1 protein (PMID 34281243)
- 3-methyladenine inhibits the reaction [2,4,4'-trichlorobiphenyl results in increased expression of SQSTM1 protein] (PMID 29518472)
- 3-methyladenine inhibits the reaction [2,5,2',5'-tetrachlorobiphenyl results in increased expression of SQSTM1 protein] (PMID 29518472)
- 3-methyladenine inhibits the reaction [ABBV-744 results in decreased expression of SQSTM1 protein] (PMID 37769529)
- 3-methyladenine inhibits the reaction [Arsenic Trioxide results in decreased expression of SQSTM1 protein] (PMID 29307831, 30362509)
- 3-methyladenine inhibits the reaction [bisphenol A results in decreased expression of SQSTM1 protein] (PMID 38103660, 38326183)
- 3-methyladenine inhibits the reaction [[Cadmium Chloride results in increased abundance of Cadmium] which results in decreased expression of SQSTM1 protein] (PMID 34481905, 36336208)
- 3-methyladenine inhibits the reaction [Cisplatin results in decreased expression of SQSTM1 protein] (PMID 37700640)
- 3-methyladenine inhibits the reaction [Doxorubicin results in increased degradation of SQSTM1 protein] (PMID 22927544)
- 3-methyladenine inhibits the reaction [Ivermectin results in decreased expression of SQSTM1 protein] (PMID 34904774)
- 3-methyladenine inhibits the reaction [Particulate Matter results in increased expression of SQSTM1 protein] (PMID 29781141)
- 3-methyladenine inhibits the reaction [Potassium Dichromate results in decreased expression of SQSTM1 protein] (PMID 32569804)
- 3-methyladenine inhibits the reaction [Potassium Iodide results in increased expression of SQSTM1 mRNA] (PMID 29923297)
- 3-methyladenine inhibits the reaction [Potassium Iodide results in increased expression of SQSTM1 protein] (PMID 29923297)
- 3-methyladenine inhibits the reaction [Quercetin results in decreased expression of SQSTM1 protein] (PMID 28251795)
- 3-methyladenine inhibits the reaction [Resveratrol results in increased degradation of SQSTM1 protein] (PMID 25943029)
- 3-methyladenine inhibits the reaction [sepantronium results in decreased expression of SQSTM1 protein] (PMID 31837377)
- 3-methyladenine inhibits the reaction [Silicon Dioxide results in decreased expression of SQSTM1 protein] (PMID 32061152)
- 3-methyladenine inhibits the reaction [sodium arsenite results in increased expression of SQSTM1 protein] (PMID 38734222)
- 3-methyladenine inhibits the reaction [tris(1,3-dichloro-2-propyl)phosphate results in increased degradation of SQSTM1 protein] (PMID 28025121)
- 3-methyladenine promotes the reaction [alpha-Chlorohydrin results in increased expression of SQSTM1 protein] (PMID 32702505)
- 3-methyladenine promotes the reaction [ovatodiolide results in increased expression of SQSTM1 protein] (PMID 38000454)
- Ropivacaine inhibits the reaction [3-methyladenine results in increased expression of SQSTM1 protein] (PMID 36193553)
- 3-methyladenine inhibits the reaction [Nanotubes, Carbon results in decreased expression of TFAM protein] (PMID 39033796)
- 3-methyladenine inhibits the reaction [Particulate Matter results in increased secretion of TNF protein] (PMID 29781141)
- 3-methyladenine inhibits the reaction [Doxorubicin results in decreased expression of TOMM20 protein] (PMID 31226464)
- 3-methyladenine inhibits the reaction [Caffeine inhibits the reaction [2,2'-azobis(2-amidinopropane) results in increased phosphorylation of TP53 protein]] (PMID 30555576)
- 3-methyladenine inhibits the reaction [Doxorubicin results in increased expression of TP53 protein] (PMID 22927544)
- 3-methyladenine inhibits the reaction [2,4,4'-trichlorobiphenyl results in increased expression of ULK1 protein] (PMID 29518472)
- 3-methyladenine inhibits the reaction [[Diosgenin co-treated with alpha-Chlorohydrin] results in decreased phosphorylation of ULK1 protein] (PMID 35149085)
- Alpha-Amanitin inhibits the reaction [3-methyladenine results in decreased expression of ULK1 protein] (PMID 37329965)

Effects on cell and tissue processes:
- 3-methyladenine inhibits the reaction [perfluorooctane sulfonic acid results in increased activation of cysteine-type endopeptidase activity involved in apoptotic process], in Hep G2 Cells (PMID 27413105)
- 3-methyladenine inhibits the reaction [dimethyl alpha-ketoglutarate results in decreased activation of protein kinase B activity], in Kidney, Cell Line, Tumor (PMID 36111830)
- 3-methyladenine results in increased activation of protein kinase B activity, in Cornea, Epithelial Cells, Cell Line (PMID 28483490)
- 3-methyladenine results in increased activation of protein kinase B activity, in Kidney, Cell Line, Tumor (PMID 36111830)
- 3-methyladenine promotes the reaction [Fluorouracil results in increased apoptotic DNA fragmentation], in HT29 Cells (PMID 19116755)
- 3-methyladenine affects the reaction [Saponins results in increased apoptotic process], in Breast, Cell Line, Tumor (PMID 28088315)
- 3-methyladenine affects the reaction [Saponins results in increased apoptotic process], in MCF-7 Cells (PMID 28088315)
- 3-methyladenine inhibits the reaction [3,7-dioxolanosta-8,24-dien-26-oic acid results in increased apoptotic process], in A549 Cells (PMID 31874162)
- 3-methyladenine inhibits the reaction [3,7-dioxolanosta-8,24-dien-26-oic acid results in increased apoptotic process], in Lung, Cell Line, Tumor (PMID 31874162)
- 3-methyladenine inhibits the reaction [Arsenic Trioxide results in increased apoptotic process], in Blood, Cell Line, Tumor (PMID 25110043)
- 3-methyladenine inhibits the reaction [Artesunate results in increased apoptotic process], in Urinary Bladder, Cell Line, Tumor (PMID 33002460)
- 3-methyladenine inhibits the reaction [Cisplatin results in increased apoptotic process], in Bone and Bones, Cell Line, Tumor (PMID 37700640)
- 3-methyladenine inhibits the reaction [dorsomorphin results in increased apoptotic process], in U937 Cells (PMID 31900833)
- 3-methyladenine inhibits the reaction [Fingolimod Hydrochloride results in increased apoptotic process], in Brain, Cell Line, Tumor (PMID 25939952)
- [3-methyladenine inhibits the reaction [flavokawain B results in increased cellular senescence]] which results in increased apoptotic process, in Neurons, Cell Line, Tumor (PMID 30025493)
- 3-methyladenine inhibits the reaction [Gemcitabine results in increased apoptotic process], in Pancreas, Cell Line, Tumor (PMID 20299819)
- 3-methyladenine inhibits the reaction [ginsenoside Rg3 inhibits the reaction [Cisplatin results in increased apoptotic process]], in Kidney Tubules, Cell Line (PMID 34423507)
- 3-methyladenine inhibits the reaction [Hydrogen Peroxide results in increased apoptotic process], in Placenta, Cell Line, Transformed (PMID 32043704)
- 3-methyladenine inhibits the reaction [kaempferol inhibits the reaction [Rotenone results in increased apoptotic process]], in Neurons, Cell Line, Tumor (PMID 20594614)
- 3-methyladenine inhibits the reaction [Oligopeptides analog results in increased apoptotic process], in Neuroglia, Cell Line, Tumor (PMID 24875536)
- 3-methyladenine inhibits the reaction [ovatodiolide results in increased apoptotic process], in K562 Cells (PMID 38000454)
- 3-methyladenine inhibits the reaction [Selenomethionine results in increased apoptotic process], in Lung, Cell Line, Tumor (PMID 20680277)
- 3-methyladenine inhibits the reaction [Sirolimus promotes the reaction [dorsomorphin results in increased apoptotic process]], in U937 Cells (PMID 31900833)
- 3-methyladenine inhibits the reaction [TRIM44 protein inhibits the reaction [Arsenic Trioxide results in increased apoptotic process]], in Blood, Cell Line, Tumor (PMID 39152142)
- 3-methyladenine promotes the reaction [ABT-737 promotes the reaction [Celecoxib results in increased apoptotic process]], in HT29 Cells (PMID 20104024)
- 3-methyladenine promotes the reaction [Arsenic Trioxide results in increased apoptotic process], in T-Lymphocytes, Cell Line, Tumor (PMID 16882451)
